Text mining of the figure suggests these Homo sapiens genes: APP

Caption: Amyloidogenic and non‐amyloidogenic pathways. APP is a single‐passed membrane protein consisting of an extracellular N‐terminal domain, a membrane‐spanning domain, a YENPTY sequence, and an intracellular C‐terminal domain. In the amyloidogenic pathway, the APP molecule is cleaved by β‐secretase (BACE1) and γ‐secretase, leading to the production of soluble APP β (sAPPβ), Aβ, and an intracellular C‐terminal fragment (AICD) fragment. In the non‐amyloidogenic pathway, APP is cleaved first by α‐secretases and subsequently by γ‐secretases producing soluble APPα (sAPPα), the P3 fragment, and an identical AICD
Paper: Amyloid Beta in Alzheimer's Disease: Mechanisms, Biomarker Potential, and Therapeutic Targets. Shamseddin Ahmadi, et al. CNS Neurosci Ther. 2025 Dec;31(12). PMC12686972, F1
Pathway figure: Amyloidogenic and non‐amyloidogenic pathways
